Genomic landscape of Mongolian hepatocellular carcinoma
The genomic landscape of Mongolian hepatocellular carcinoma. Julián Candia, et al. Nat Commun. 2020;11:4383. PMC7462863, Fig. 6

Mutated genes and their activation/inhibition relationships to other genes, families, complexes, and cellular processes are displayed using curated pathway templates distilled from TCGA,. For each gene, the fraction of mutated samples within each molecular subclass, MO1-4, is shown. From the analysis of paired tumor-vs-nontumor gene expression ratios, the effect on each mutated gene (as activated or inactivated) within each molecular subclass is also provided. The bottom panel shows novel candidate driver genes in Mongolian hepatocellular carcinoma reported in this study.

Possible Homo sapiens genes, matched automatically to the figure's text: PTEN, ERBB4, MGA, MAX, PIK3CA, FGFR2, KIT, PDGFRA, MYCN, MLX, RPTOR, MYC, TSC2, DES, RB1, CCNE1, CTNNB1, AMER1, APC, ATM, SFRP1, SFRP2, TLE4, TP53, MDM4, ALB, PNRC2, GTF2IRD2B, COL11A1, AK2, SPTA1, VPS13A, PCLO, CSMD2, CSMD3, APOB, PCDH7, SMC6, FKBP9
